Pathway figure: TBI treatment strategy and treatment effect based on DAMPs
Paper: Role of damage-associated molecular patterns in the pathogenesis and therapeutics of traumatic brain injury. Bowen Sun, et al. Burns Trauma. 2025;13(NA). PMC12526888, F5
Text mining of the figure suggests these Homo sapiens genes: NDIC, NLRP3, APOE, IL33, IMPACT, EPO, MLKL

Caption: TBI treatment strategy and treatment effect based on DAMPs. Given the connection between DAMPs and TBI, several pharmacological agents have been explored in clinical or experimental settings, resulting in DAMP-related treatment strategies. The primary mechanisms of these strategies include: reduction of DAMP production: This can be achieved by decreasing the expression of related DAMP precursors or of DAMPs themselves, utilizing agents such as apocynin and minocycline; inhibition of DAMP binding to receptors: Competitive or noncompetitive inhibitors can block downstream signaling pathways, as demonstrated by compounds such as arundic acid, papaverine, and curcumin; decreased release of DAMPs from cells: This can be accomplished by targeting the primary DAMP release pathways, such as those related to exosomes, lysosomes, necroptosis, apoptosis, pyroptosis, ferroptosis, and DAMP translocation, by using agents such as glycyrrhizin and ethyl pyruvate. The reported effects of these treatment strategies include: anti-neuroinflammation: This involves reducing the release of inflammatory factors, minimizing axonal damage, decreasing ROS accumulation, limiting DAMP release, and preserving synapses. Furthermore, these strategies inhibit the decline of neurotrophic factors in microglia and astrocytes, preventing their polarization toward the pro-inflammatory M1 microglial and A1 astrocyte phenotypes, respectively, while promoting an anti-inflammatory/neuroprotective M2 microglial and A2 astrocyte phenotype, respectively. For instance, glycyrrhizin administered via intravenous injection in the fluid percussion injury rat model achieved anti-neuroinflammatory effects and improved neurocognition. In a lipopolysaccharide-induced TBI mouse model, curcumin reduced the release of inflammatory mediators and inhibited neuronal apoptosis. Anti-brain edema: This entails reducing the severity of brain edema through the mitigation of inflammation, oxidative stress, and regulation of ATP and Ca2+ levels. For example, in a weight-drop mouse model, papaverine competitively binds to RAGE, resulting in reduced brain edema, neuroinflammation, apoptosis, and neuroprotection while also inhibiting upstream S100B expression. Similarly, apocynin was used to lower NOX2 expression, an enzyme responsible for ROS generation, indirectly reducing ROS levels and achieving multiple therapeutic effects, including diminished brain edema, cell apoptosis, neuronal death, and inflammatory factor release. Promoting neuronal and myelin repair and maintaining blood–brain barrier integrity: For instance, EPO has been shown to reduce neuroinflammation by activating pathways that lower ROS levels, thereby promoting neuronal regeneration and repair and mitigating microglial activation. Anti-neuronal programmed cell death: This includes inhibition of cell death mechanisms, such as apoptosis, necroptosis, pyroptosis, and ferroptosis. For example, in the weight-drop TBI mouse model, apocynin effectively reduced NOX2 expression, indirectly lowering ROS generation and achieving therapeutic effects, such as a reduction in brain edema, cell apoptosis, neuronal death, and inflammatory factor release. DAMPs damage-associated molecular patterns, TBI traumatic brain injury, ROS reactive oxygen species, RAGE receptor of advanced glycation endproducts, S100B S100 Calcium Binding Protein B, NOX2 NADPH oxidase 2, EPO erythropoietin
